# Heat shock cognate 71 kDa protein (gene HSPA8, UniProt P63017, HMDBP13802); also called Heat shock 70 kDa protein 8

Organism: Mus musculus
EC: 3.6.4.10
Specific function: Molecular chaperone implicated in a wide variety of cellular processes, including protection of the proteome from stress, folding and transport of newly synthesized polypeptides, activation of proteolysis of misfolded proteins and the formation and dissociation of protein complexes. Plays a pivotal role in the protein quality control system, ensuring the correct folding of proteins, the re-folding of misfolded proteins and controlling the targeting of proteins for subsequent degradation. This is achieved through cycles of ATP binding, ATP hydrolysis and ADP release, mediated by co-chaperones. The co-chaperones have been shown to not only regulate different steps of the ATPase cycle of HSP70, but they also have an individual specificity such that one co-chaperone may promote folding of a substrate while another may promote degradation. The affinity of HSP70 for polypeptides is regulated by its nucleotide bound state. In the ATP-bound form, it has a low affinity for substrate proteins. However, upon hydrolysis of the ATP to ADP, it undergoes a conformational change that increases its affinity for substrate proteins. HSP70 goes through repeated cycles of ATP hydrolysis and nucleotide exchange, which permits cycles of substrate binding and release. The HSP70-associated co-chaperones are of three types: J-domain co-chaperones HSP40s (stimulate ATPase hydrolysis by HSP70), the nucleotide exchange factors (NEF) such as BAG1/2/3 (facilitate conversion of HSP70 from the ADP-bound to the ATP-bound state thereby promoting substrate release), and the TPR domain chaperones such as HOPX and STUB1. Plays a critical role in mitochondrial import, delivers preproteins to the mitochondrial import receptor TOMM70. Acts as a repressor of transcriptional activation. Inhibits the transcriptional coactivator activity of CITED1 on Smad-mediated transcription. Component of the PRP19-CDC5L complex that forms an integral part of the spliceosome and is required for activating pre-mRNA splicing. May have a scaffolding role in the spliceosome assembly as it contacts all other components of the core complex. Binds bacterial lipopolysaccharide (LPS) and mediates LPS-induced inflammatory response, including TNF secretion by monocytes. Participates in the ER-associated degradation (ERAD) quality control pathway in conjunction with J domain-containing co-chaperones and the E3 ligase STUB1. Interacts with VGF-derived peptide TLQP-21.
Domains: HSP70 (PF00012)

## Pathways
Antigen processing and presentation (map04612); Endocytosis (map04144); Estrogen signaling pathway (map04915); Legionellosis (map05134); Lipid and atherosclerosis (map05417); Longevity regulating pathway - multiple species (map04213); MAPK signaling pathway (map04010); Measles (map05162); Prion disease (map05020); Protein processing in endoplasmic reticulum (map04141); Spliceosome (map03040); Toxoplasmosis (map05145)

## Associated metabolites
Lipopolysaccharide

## Gene Ontology
Biological process: mRNA processing; positive regulation of gene expression; protein folding; negative regulation of transcription, DNA-dependent; RNA splicing; regulation of protein stability; ATP metabolic process; positive regulation of proteolysis; regulation of cell cycle; positive regulation of catalytic activity; protein import into nucleus; positive regulation of T cell mediated cytotoxicity; protein autophosphorylation; vesicle-mediated transport; positive regulation of phagocytosis; regulation of postsynapse organization; negative regulation of cardiac muscle cell apoptotic process; chaperone-mediated protein folding; cellular response to unfolded protein; chaperone cofactor-dependent protein refolding; protein refolding; chaperone-mediated autophagy; chaperone-mediated autophagy translocation complex disassembly; chaperone-mediated protein transport involved in chaperone-mediated autophagy; late endosomal microautophagy; negative regulation of supramolecular fiber organization; positive regulation by host of viral genome replication; positive regulation of mRNA splicing, via spliceosome; protein targeting to lysosome involved in chaperone-mediated autophagy; regulation of protein complex stability; slow axonal transport; cellular protein complex disassembly; clathrin coat disassembly; maintenance of postsynaptic specialization structure; modulation by host of viral process; positive regulation of lysosomal membrane permeability; positive regulation of protein refolding
Cellular component: cytosol; cytoplasm; extracellular vesicular exosome; plasma membrane; nucleus; lysosome; axon; cell surface; membrane raft; dendrite; perinuclear region of cytoplasm; neuronal cell body; nucleolus; perikaryon; neuron projection; melanosome; dendritic spine; myelin sheath; late endosome; lysosomal membrane; microtubule; synaptic vesicle; terminal button; spliceosomal complex; postsynaptic density; photoreceptor inner segment; intermediate filament; dendritic shaft; protein-containing complex; glutamatergic synapse; postsynapse; presynapse; presynaptic cytosol; autophagosome; ribonucleoprotein complex; chaperone complex; glycinergic synapse; photoreceptor ribbon synapse; postsynaptic cytosol; postsynaptic specialization membrane; Prp19 complex; asymmetric synapse; late endosome lumen; lysosomal matrix; messenger ribonucleoprotein complex; neuron spine
Molecular function: ATP binding; RNA binding; receptor binding; peptide binding; chaperone binding; ATPase activity; enzyme binding; transcription factor binding; ADP binding; heat shock protein binding; unfolded protein binding; C3HC4-type RING finger domain binding; G protein-coupled receptor binding; ubiquitin protein ligase binding; protein-macromolecule adaptor activity; phosphatidylserine binding; misfolded protein binding; protein folding chaperone; clathrin-uncoating ATPase activity; A1 adenosine receptor binding; prostaglandin binding

## References
PMID 15489334, PMID 16141072, PMID 17233114, PMID 21183079, PMID 23806337, PMID 16139798, PMID 24129315, PMID 23921388, PMID 3334718, PMID 8682318, PMID 10095055, PMID 2251119, PMID 9675148, PMID 21502331